Pathway figure: RAS pathway status in human DKD, based on urine concentration and enzymatic activity of RAS components
Paper: Urine RAS components in mice and people with type 1 diabetes and chronic kidney disease. Jan Wysocki, et al. Am J Physiol Renal Physiol. 2017 Aug 1;313(2):F487-F494. PMC5582909, F2
Possible Homo sapiens genes, matched automatically to the figure's text: CTSG, ACE2, CTSA, ACE
Possible Mus musculus genes, matched automatically to the figure's text: Ctsg, Ace2, Ctsa, Ace
